rubin_terman_dbs.ode (SBML model, repository matthiaskoenig/sbmlutils)

XPP model
This model was converted from XPP ode format to SBML using sbmlutils-0.1.5a6.
# rubin_terman_dbs.ode : For Rubin & Terman, JCNS, 2004
# identical to rubin_terman_pd.ode but with # periodic DBS stimulation applied
# turn off stimulation by changing the initial condition # for i1 to il=0
# note that there may be some numerical issues after 1000 msec so we # avoided long time simulations in the paper
# stn parameters p vl=-60,vna=55.,vk=-80.,thetam=30,sm=15 p gl=2.25,gna=37.5,gk=45,tn=1.,th=0.05 p gahp=9.,gca=.5,vca=140.,k1=15.,eps=5e-05 p kca=22.5,thetas=39.,ss=8.,xp=1.,i=0. p thetah=-39,sh=3.1,thetan=-32.,sn=-8. p taun0=1,taun1=100.,thn=80.,sigman=26. p tauh0=1,tauh1=500,thh=57.,sigmah=3.,phi=.75 p thetat=-63.,kt=-7.8,gt=.5,phir=.5 p thetar=-67,kr=2.,taur0=7.1,taur1=17.5,thr=-68,sigmar=2.2 p alpha=5,beta=1.,ab=-30.,gsyn=0.9,vsyn=-100 p rth=.25,rsig=-.07,rho1=.5,a1=.9,hets=0,inp=25 p alphai=1,betai=.05
# gp parameters p gnag=120.,gkg=30.,gahpg=30.,gtg=.5,gcag=.1,glg=.1 p vnag=55.,vkg=-80.,vcag=120.,vlg=-55. p thetasg=-57.,ksg=2.,thetas1g=-35.,ks1g=2. p thetarg=-70.,krg=-2.,taurg=30. p thetamg=-37.,sigmamg=10. p thetang=-50.,sigmang=14. p taun0g=.05,taun1g=.27,thng=-40,sng=-12 p thetahg=-58,sigmahg=-12 p tauh0g=.05,tauh1g=.27,thhg=-40,shg=-12 p k1g=30.,kcag=15.,epsg=0.0001 p phig=1.,deltang=.1,deltahg=.05 p iapp=2,gsyngg=.3,vsyngg=-80. p gsyng=0.3,vsyng=0,alphag=2,betag=.04,abg=-20 p iappi=5,igl=1.,thresg=0.0,hetg=0.,betagi=.08,kcagi=15 p gsyngi=.3,gsynggi=1.5,alphaggi=1,betaggi=.1
# TC parameters p vsyntc=-85,gsyntc=.08,asg=200,bsg=.4 p itc=6,shi=-80,shi2=-90,dur=5,dur2=10,period=25 p gnabar=3,gkbar=5,glbar=.05,ena=50,ek=-90,eleak=-70 p gtbar=5,qht=2.5,tadj=1,apr=4,apt=1
# stn functions sinf(v)=1./(1.+exp(-(v+thetas)/ss)) minf(v)=1./(1.+exp(-(v+thetam)/sm)) hinf(v)=1./(1.+exp((v-thetah)/sh)) ninf(v)=1./(1.+exp((v-thetan)/sn)) taun(v)=taun0+taun1/(1+exp((v+thn)/sigman)) tauh(v)=tauh0+tauh1/(1+exp((v+thh)/sigmah)) rinf(v)=1/(1+exp((v-thetar)/kr)) taur(v)=taur0+taur1/(1+exp((v+thr)/sigmar)) tinf(v)=1/(1+exp((v-thetat)/kt)) rnew(r)=1/(1+exp((r-rth)/rsig))-1/(1+exp(-rth/rsig))
# gp functions sinfg(vg)=1/(1+exp(-(vg-thetasg)/ksg)) sinf1g(vg)=1/(1+exp(-(vg-thetas1g)/ks1g)) rinfg(vg)=1/(1+exp(-(vg-thetarg)/krg)) minfg(vg)=1./(1.+exp(-(vg-thetamg)/sigmamg)) ninfg(vg)=1./(1.+exp(-(vg-thetang)/sigmang)) taung(vg)=taun0g+taun1g/(1+exp(-(vg-thng)/sng)) hinfg(vg)=1./(1.+exp(-(vg-thetahg)/sigmahg)) tauhg(vg)=tauh0g+tauh1g/(1+exp(-(vg-thhg)/shg)) hv(v)=1./(1.+exp(-v/.001))
# TC functions inaf(v,m,h)=gnabar*m^3*h*(v-ena) ikf(v,n)=gkbar*n^4*(v-ek) ilf(v)=glbar*(v-eleak) itf(v,mt,ht)=gtbar*mt^2*ht*v minftc(v) = 1/(1+exp(-(v+37)/7)) mtinf(v) = 1/(1+exp(-(v+60)/6.2)) ah(v) = 0.128*exp(-(46+v)/18) bh(v) = apr/(1+exp(-(23+v)/5)) tauhtc(v) = 1/(ah(v)+bh(v)) hinftc(v) = 1/(1+exp((v+41)/4)) htinf(v) = 1/(1+exp((v+84)/4)) tauht(v)=(28+apt*exp((v+25)/(-10.5)))
# function for cortical inputs, periodic case: ftc(t)=itc*hv(sin(6.2831853*(t+shi)/period))*(1-hv(sin(6.2831853*(t+shi+dur)/period)))
# function used to set up windows for calculation of error index: ftc2(t)=hv(sin(6.2831853*(t+shi2)/period))*(1-hv(sin(6.2831853*(t+shi2+dur2)/period)))
# stn currents il(v)=gl*(v-vl) ina(v,h)=gna*(minf(v))^3*h*(v-vna) ik(v,n)=gk*n^4*(v-vk) iahp(v,ca)=gahp*(v-vk)*ca/(ca+k1) ica(v)=gca*((sinf(v))^2)*(v-vca) it(v,r)=gt*(tinf(v)**3)*(rnew(r)^2)*(v-vca)
isyn1=gsyn*(sg5+sg2)*(v1-vsyn) isyn2=gsyn*(sg6+sg1)*(v2-vsyn) isyn3=gsyn*(sg8+sg4)*(v3-vsyn) isyn4=gsyn*(sg7+sg3)*(v4-vsyn) isyn5=gsyn*(sg2+sg6)*(v5-vsyn) isyn6=gsyn*(sg1+sg5)*(v6-vsyn) isyn7=gsyn*(sg3+sg8)*(v7-vsyn) isyn8=gsyn*(sg4+sg7)*(v8-vsyn) isyn9=gsyn*(sg13+sg10)*(v9-vsyn) isyn10=gsyn*(sg14+sg9)*(v10-vsyn) isyn11=gsyn*(sg16+sg12)*(v11-vsyn) isyn12=gsyn*(sg15+sg11)*(v12-vsyn) isyn13=gsyn*(sg10+sg14)*(v13-vsyn) isyn14=gsyn*(sg9+sg13)*(v14-vsyn) isyn15=gsyn*(sg11+sg16)*(v15-vsyn) isyn16=gsyn*(sg12+sg15)*(v16-vsyn)
# gp currents itg(vg,rg)=gtg*(sinfg(vg)^3)*rg*(vg-vcag) inag(vg,hg)=gnag*(minfg(vg)^3)*hg*(vg-vnag) ikg(vg,ng)=gkg*(ng^4)*(vg-vkg) iahpg(vg,cag)=gahpg*(vg-vkg)*cag/(cag+k1g) icag(vg)=gcag*((sinf1g(vg))^2)*(vg-vcag) ilg(vg)=glg*(vg-vlg)
isyng1=gsyng*(s8+s4+.2*s16)*(vg1-vsyng) isyng2=gsyng*(s7+s3+.2*s15)*(vg2-vsyng) isyng3=gsyng*(s1+s5+.2*s9)*(vg3-vsyng) isyng4=gsyng*(s2+s6+.2*s10)*(vg4-vsyng) isyng5=gsyng*(s4+s8+.2*s12)*(vg5-vsyng) isyng6=gsyng*(s3+s7+.2*s11)*(vg6-vsyng) isyng7=gsyng*(s5+s2+.2*s13)*(vg7-vsyng) isyng8=gsyng*(s6+s1+.2*s14)*(vg8-vsyng)
isyng9=gsyng*(s16+s12+.2*s8)*(vg9-vsyng) isyng10=gsyng*(s15+s11+.2*s7)*(vg10-vsyng) isyng11=gsyng*(s9+s13+.2*s1)*(vg11-vsyng) isyng12=gsyng*(s10+s14+.2*s2)*(vg12-vsyng) isyng13=gsyng*(s12+s16+.2*s4)*(vg13-vsyng) isyng14=gsyng*(s11+s15+.2*s3)*(vg14-vsyng) isyng15=gsyng*(s13+s10+.2*s5)*(vg15-vsyng) isyng16=gsyng*(s14+s9+.2*s6)*(vg16-vsyng)
isyngg1=gsyngg*(sg2+sg3)*(vg1-vsyngg) isyngg2=gsyngg*(sg1+sg5)*(vg2-vsyngg) isyngg3=gsyngg*(sg4+sg8)*(vg3-vsyngg) isyngg4=gsyngg*(sg3+sg1)*(vg4-vsyngg) isyngg5=gsyngg*(sg6+sg7)*(vg5-vsyngg) isyngg6=gsyngg*(sg5+sg2)*(vg6-vsyngg) isyngg7=gsyngg*(sg8+sg3)*(vg7-vsyngg) isyngg8=gsyngg*(sg7+sg4)*(vg8-vsyngg) isyngg9=gsyngg*(sg10+sg11)*(vg9-vsyngg) isyngg10=gsyngg*(sg9+sg13)*(vg10-vsyngg) isyngg11=gsyngg*(sg12+sg16)*(vg11-vsyngg) isyngg12=gsyngg*(sg11+sg9)*(vg12-vsyngg) isyngg13=gsyngg*(sg14+sg15)*(vg13-vsyngg) isyngg14=gsyngg*(sg13+sg10)*(vg14-vsyngg) isyngg15=gsyngg*(sg16+sg11)*(vg15-vsyngg) isyngg16=gsyngg*(sg15+sg12)*(vg16-vsyngg)
isyngi[1..16]=gsyngi*si[j]*(vgi[j]-vsyng)
isynggi[1..16]=gsynggi*sggi[j]*(vgi[j]-vsyn)
i V1=-78.,V2=-55.,V3=-78.,V4=-52. i V5=-78.,V6=-78.,H1=0.2,H2=0.08 i H3=0.2,H4=0.08,H5=0.2,H6=0.2 i N1=0.08,N2=0.4,N3=0.08,N4=0.43 i N5=0.08,N6=0.08,R1=0.67,R2=0.38 i R3=0.67,R4=0.38,R5=0.67,R6=0.67 i CA1=0.44,CA2=0.47,CA3=0.4,CA4=0.4 i CA5=0.44,CA6=0.44,S1=0.001,S2=0.3 i S3=0.001,S4=0.35,S5=0.001,S6=0.31 i VG1=-16.,VG2=-69.,VG3=-6.8,VG4=-69. i VG5=-8.,VG6=-69.,NG1=0.84,NG2=0.2 i NG3=0.8,NG4=0.2,NG5=0.83,NG6=0.2 i HG1=0.1,HG2=0.7,HG3=0.14,HG4=0.7 i HG5=0.15,HG6=0.7,RG1=0.6,RG2=0.47 i RG3=0.66,RG4=0.47,RG5=0.66,RG6=0.47 i CAG1=0.068,CAG2=0.06,CAG3=0.067,CAG4=0.05 i CAG5=0.067,CAG6=0.05,SG1=0.025,SG2=0.025 i SG3=0.06,SG4=0.025,SG5=0.025,SG6=0.025
i V10=-78.,V9=-512.,V11=-78.,V13=-129. i V12=-78.,V15=-78.,H10=0.9,H9=0.08 i H11=0.9,H13=0.08,H12=0.9,H15=0.9 i N10=0.08,N9=0.13,N11=0.08,N13=0.1311 i N12=0.08,N15=0.08,R10=0.157,R9=0.118 i R11=0.157,R13=0.118,R12=0.157,R15=0.157 i CA10=0.1313,CA9=0.137,CA11=0.13,CA13=0.13 i CA12=0.1313,CA15=0.1313,S10=0.0010,S9=0.11 i S11=0.0010,S13=0.1112,S12=0.0010,S15=0.1110 i VG10=-1015.,VG9=-159.,VG11=-15.8,VG13=-159. i VG12=-8.,VG15=-159.,NG10=0.813,NG9=0.9 i NG11=0.8,NG13=0.9,NG12=0.811,NG15=0.9 i HG10=0.10,HG9=0.7,HG11=0.1013,HG13=0.7 i HG12=0.1012,HG15=0.7,RG10=0.15,RG9=0.137 i RG11=0.1515,RG13=0.137,RG12=0.1515,RG15=0.137 i CAG10=0.0158,CAG9=0.015,CAG11=0.0157,CAG13=0.012 i CAG12=0.0157,CAG15=0.012,SG10=0.0912,SG9=0.0912 i SG11=0.015,SG13=0.0912,SG12=0.0912,SG15=0.0912
i vt1=-65.7,ht1=.008577
# stn equations v[1..16]'=-(il(v[j])+ina(v[j],h[j])+ik(v[j],n[j])+iahp(v[j],ca[j])+ica(v[j])+it(v[j],r[j]))-isyn[j]+hets*[j]+inp+dbs(t) h[1..16]'=phi*( hinf(v[j])-h[j] )/tauh(v[j]) n[1..16]'=phi*( ninf(v[j])-n[j] )/taun(v[j]) r[1..16]'=phir*(rinf(v[j])-r[j])/taur(v[j]) ca[1..16]'=phi*eps*(-ica(v[j])-it(v[j],r[j]) - kca*ca[j]) s[1..16]'=alpha*(1-s[j])*sinf(v[j]+ab)-beta*s[j] si[1..16]'=alphai*(1-si[j])*sinf(v[j]+ab)-betai*si[j]
# gp equations vg[1..16]'= -(itg(vg[j],rg[j])+inag(vg[j],hg[j])+ikg(vg[j],ng[j])+iahpg(vg[j],cag[j])+icag(vg[j])+ilg(vg[j]))+iapp-isyngg[j]-isyng[j]+hetg*[j] ng[1..16]'= deltang*(ninfg(vg[j])-ng[j])/taung(vg[j]) hg[1..16]'= deltahg*(hinfg(vg[j])-hg[j])/tauhg(vg[j]) rg[1..16]'= phig*(rinfg(vg[j])-rg[j])/taurg cag[1..16]'=epsg*(-icag(vg[j])-itg(vg[j],rg[j]) - kcag*cag[j]) sg[1..16]'=alphag*(1-sg[j])*sinfg(vg[j]+abg)-betag*sg[j] sggi[1..16]'=alphaggi*(1-sggi[j])*sinfg(vg[j]+abg)-betaggi*sggi[j]
# gpi equations vgi[1..16]'= -(itg(vgi[j],rgi[j])+inag(vgi[j],hgi[j])+ikg(vgi[j],ngi[j])+iahpg(vgi[j],cagi[j])+icag(vgi[j])+ilg(vgi[j]))+iappi-isyngi[j]-isynggi[j] ngi[1..16]'= deltang*(ninfg(vgi[j])-ngi[j])/taung(vgi[j]) hgi[1..16]'= deltahg*(hinfg(vgi[j])-hgi[j])/tauhg(vgi[j]) rgi[1..16]'= phig*(rinfg(vgi[j])-rgi[j])/taurg cagi[1..16]'=epsg*(-icag(vgi[j])-itg(vgi[j],rgi[j]) - kcagi*cagi[j]) sgi[1..16]'=alphag*(1-sgi[j])*sinfg(vgi[j]+abg)-betagi*sgi[j]
# TC equations vt1'=-(ilf(vt1)+inaf(vt1,minftc(vt1),ht1)+ikf(vt1,.75*(1-ht1))+itf(vt1,mtinf(vt1),htt1))+ftc(t)-gsyntc*sga*(vt1-vsyntc) htt1'=qht*(htinf(vt1)-htt1)/tauht(vt1) ht1'=tadj*(hinftc(vt1)-ht1)/tauhtc(vt1)
vt2'=-(ilf(vt2)+inaf(vt2,minftc(vt2),ht2)+ikf(vt2,.75*(1-ht2))+itf(vt2,mtinf(vt2),htt2))+ftc(t)-gsyntc*sgb*(vt2-vsyntc) htt2'=qht*(htinf(vt2)-htt2)/tauht(vt2) ht2'=tadj*(hinftc(vt2)-ht2)/tauhtc(vt2)
# additional variables used for error index calculations and DBS # note that i1 is amplitude of DBS: # with i1'=0, signal turns on or off # il'=f(t) can be used to specify form of signal while on # pdbs is period of DBS # ddbs is


Rules and equations
- d(vt1)/dt = -(ilf(vt1) + inaf(vt1, minftc(vt1), ht1) + ikf(vt1, 0.75 * (1 - ht1)) + itf(vt1, mtinf(vt1), htt1)) + ftc(t) - gsyntc * sga * (vt1 - vsyntc)
- d(htt1)/dt = qht * (htinf(vt1) - htt1) / tauht(vt1)
- d(ht1)/dt = tadj * (hinftc(vt1) - ht1) / tauhtc(vt1)
- d(vt2)/dt = -(ilf(vt2) + inaf(vt2, minftc(vt2), ht2) + ikf(vt2, 0.75 * (1 - ht2)) + itf(vt2, mtinf(vt2), htt2)) + ftc(t) - gsyntc * sgb * (vt2 - vsyntc)
- d(htt2)/dt = qht * (htinf(vt2) - htt2) / tauht(vt2)
- d(ht2)/dt = tadj * (hinftc(vt2) - ht2) / tauhtc(vt2)
- d(coun1)/dt = 0
- d(coun2)/dt = 0
- d(pdbs)/dt = 0
- d(ddbs)/dt = 0
- d(i1)/dt = 0
- d(variable not named in the file)/dt = 0
- (variable not named in the file) = 1 / (1 + exp((-(v + thetas)) / ss))
- (variable not named in the file) = 1 / (1 + exp((-(v + thetam)) / sm))
- (variable not named in the file) = 1 / (1 + exp((v - thetah) / sh))
- (variable not named in the file) = 1 / (1 + exp((v - thetan) / sn))
- (variable not named in the file) = taun0 + taun1 / (1 + exp((v + thn) / sigman))
- (variable not named in the file) = tauh0 + tauh1 / (1 + exp((v + thh) / sigmah))
- (variable not named in the file) = 1 / (1 + exp((v - thetar) / kr))
- (variable not named in the file) = taur0 + taur1 / (1 + exp((v + thr) / sigmar))
- (variable not named in the file) = 1 / (1 + exp((v - thetat) / kt))
- (variable not named in the file) = 1 / (1 + exp((r - rth) / rsig)) - 1 / (1 + exp((-rth) / rsig))
- (variable not named in the file) = 1 / (1 + exp((-(vg - thetasg)) / ksg))
- (variable not named in the file) = 1 / (1 + exp((-(vg - thetas1g)) / ks1g))
- (variable not named in the file) = 1 / (1 + exp((-(vg - thetarg)) / krg))
- (variable not named in the file) = 1 / (1 + exp((-(vg - thetamg)) / sigmamg))
- (variable not named in the file) = 1 / (1 + exp((-(vg - thetang)) / sigmang))
- (variable not named in the file) = taun0g + taun1g / (1 + exp((-(vg - thng)) / sng))
- (variable not named in the file) = 1 / (1 + exp((-(vg - thetahg)) / sigmahg))
- (variable not named in the file) = tauh0g + tauh1g / (1 + exp((-(vg - thhg)) / shg))
- (variable not named in the file) = 1 / (1 + exp((-v) / 0.001))
- (variable not named in the file) = gnabar * m^3 * h * (v - ena)
- (variable not named in the file) = gkbar * n^4 * (v - ek)
- (variable not named in the file) = glbar * (v - eleak)
- (variable not named in the file) = gtbar * mt^2 * ht * v
- (variable not named in the file) = 1 / (1 + exp((-(v + 37)) / 7))
- (variable not named in the file) = 1 / (1 + exp((-(v + 60)) / 6.2))
- (variable not named in the file) = 0.128 * exp((-(46 + v)) / 18)
- (variable not named in the file) = apr / (1 + exp((-(23 + v)) / 5))
- (variable not named in the file) = 1 / (ah(v) + bh(v))
- (variable not named in the file) = 1 / (1 + exp((v + 41) / 4))
- (variable not named in the file) = 1 / (1 + exp((v + 84) / 4))
- (variable not named in the file) = 28 + apt * exp((v + 25) / (-10.5))
- (variable not named in the file) = itc * hv(sin(6.28319 * (t + shi) / period)) * (1 - hv(sin(6.28319 * (t + shi + dur) / period)))
- (variable not named in the file) = hv(sin(6.28319 * (t + shi2) / period)) * (1 - hv(sin(6.28319 * (t + shi2 + dur2) / period)))
- (variable not named in the file) = gl * (v - vl)
- (variable not named in the file) = gna * minf(v)^3 * h * (v - vna)
- (variable not named in the file) = gk * n^4 * (v - vk)
- (variable not named in the file) = gahp * (v - vk) * ca / (ca + k1)
- (variable not named in the file) = gca * sinf(v)^2 * (v - vca)
- (variable not named in the file) = gt * tinf(v)^3 * rnew(r)^2 * (v - vca)
- isyn1 = gsyn * (sg5 + sg2) * (v1 - vsyn)
- isyn2 = gsyn * (sg6 + sg1) * (v2 - vsyn)
- isyn3 = gsyn * (sg8 + sg4) * (v3 - vsyn)
- isyn4 = gsyn * (sg7 + sg3) * (v4 - vsyn)
- isyn5 = gsyn * (sg2 + sg6) * (v5 - vsyn)
- isyn6 = gsyn * (sg1 + sg5) * (v6 - vsyn)
- isyn7 = gsyn * (sg3 + sg8) * (v7 - vsyn)
- isyn8 = gsyn * (sg4 + sg7) * (v8 - vsyn)
- isyn9 = gsyn * (sg13 + sg10) * (v9 - vsyn)
- isyn10 = gsyn * (sg14 + sg9) * (v10 - vsyn)
- isyn11 = gsyn * (sg16 + sg12) * (v11 - vsyn)
- isyn12 = gsyn * (sg15 + sg11) * (v12 - vsyn)
- isyn13 = gsyn * (sg10 + sg14) * (v13 - vsyn)
- isyn14 = gsyn * (sg9 + sg13) * (v14 - vsyn)
- isyn15 = gsyn * (sg11 + sg16) * (v15 - vsyn)
- isyn16 = gsyn * (sg12 + sg15) * (v16 - vsyn)
- (variable not named in the file) = gtg * sinfg(vg)^3 * rg * (vg - vcag)
- (variable not named in the file) = gnag * minfg(vg)^3 * hg * (vg - vnag)
- (variable not named in the file) = gkg * ng^4 * (vg - vkg)
- (variable not named in the file) = gahpg * (vg - vkg) * cag / (cag + k1g)
- (variable not named in the file) = gcag * sinf1g(vg)^2 * (vg - vcag)
- (variable not named in the file) = glg * (vg - vlg)
- isyng1 = gsyng * (s8 + s4 + 0.2 * s16) * (vg1 - vsyng)
- isyng2 = gsyng * (s7 + s3 + 0.2 * s15) * (vg2 - vsyng)
- isyng3 = gsyng * (s1 + s5 + 0.2 * s9) * (vg3 - vsyng)
- isyng4 = gsyng * (s2 + s6 + 0.2 * s10) * (vg4 - vsyng)
- isyng5 = gsyng * (s4 + s8 + 0.2 * s12) * (vg5 - vsyng)
- isyng6 = gsyng * (s3 + s7 + 0.2 * s11) * (vg6 - vsyng)
- isyng7 = gsyng * (s5 + s2 + 0.2 * s13) * (vg7 - vsyng)
- isyng8 = gsyng * (s6 + s1 + 0.2 * s14) * (vg8 - vsyng)
- isyng9 = gsyng * (s16 + s12 + 0.2 * s8) * (vg9 - vsyng)
- isyng10 = gsyng * (s15 + s11 + 0.2 * s7) * (vg10 - vsyng)
- isyng11 = gsyng * (s9 + s13 + 0.2 * s1) * (vg11 - vsyng)
- isyng12 = gsyng * (s10 + s14 + 0.2 * s2) * (vg12 - vsyng)
- isyng13 = gsyng * (s12 + s16 + 0.2 * s4) * (vg13 - vsyng)
- isyng14 = gsyng * (s11 + s15 + 0.2 * s3) * (vg14 - vsyng)
- isyng15 = gsyng * (s13 + s10 + 0.2 * s5) * (vg15 - vsyng)
- isyng16 = gsyng * (s14 + s9 + 0.2 * s6) * (vg16 - vsyng)
- isyngg1 = gsyngg * (sg2 + sg3) * (vg1 - vsyngg)
- isyngg2 = gsyngg * (sg1 + sg5) * (vg2 - vsyngg)
- isyngg3 = gsyngg * (sg4 + sg8) * (vg3 - vsyngg)
- isyngg4 = gsyngg * (sg3 + sg1) * (vg4 - vsyngg)
- isyngg5 = gsyngg * (sg6 + sg7) * (vg5 - vsyngg)
- isyngg6 = gsyngg * (sg5 + sg2) * (vg6 - vsyngg)
- isyngg7 = gsyngg * (sg8 + sg3) * (vg7 - vsyngg)
- isyngg8 = gsyngg * (sg7 + sg4) * (vg8 - vsyngg)
- isyngg9 = gsyngg * (sg10 + sg11) * (vg9 - vsyngg)
- isyngg10 = gsyngg * (sg9 + sg13) * (vg10 - vsyngg)
- isyngg11 = gsyngg * (sg12 + sg16) * (vg11 - vsyngg)
- isyngg12 = gsyngg * (sg11 + sg9) * (vg12 - vsyngg)
- isyngg13 = gsyngg * (sg14 + sg15) * (vg13 - vsyngg)
- isyngg14 = gsyngg * (sg13 + sg10) * (vg14 - vsyngg)
- isyngg15 = gsyngg * (sg16 + sg11) * (vg15 - vsyngg)
- isyngg16 = gsyngg * (sg15 + sg12) * (vg16 - vsyngg)
- (variable not named in the file) = i1 * hv(sin(6.28319 * t / pdbs)) * (1 - hv(sin(6.28319 * (t + ddbs) / pdbs)))
- sga = sgi1 + sgi2 + sgi5 + sgi6 + sgi9 + sgi10 + sgi13 + sgi14
- sgb = sgi3 + sgi4 + sgi7 + sgi8 + sgi11 + sgi12 + sgi15 + sgi16
- sg = ftc(t)
- sgt = ftc2(t)
- sa = sga
- sb = sgb

Functions
- max(x, y) = {x if x > y; otherwise y}
- min(x, y) = {x if x < y; otherwise y}
- heav(x) = {0 if x < 0; 1 if x > 0}

Parameters
vl = -60; vna = 55; vk = -80; thetam = 30; sm = 15; gl = 2.25; gna = 37.5; gk = 45; tn = 1; th = 0.05; gahp = 9; gca = 0.5
vca = 140; k1 = 15; eps = 5e-05; kca = 22.5; thetas = 39; ss = 8; xp = 1; i = 0; thetah = -39; sh = 3.1; thetan = -32; sn = -8
taun0 = 1; taun1 = 100; thn = 80; sigman = 26; tauh0 = 1; tauh1 = 500; thh = 57; sigmah = 3; phi = 0.75; thetat = -63; kt = -7.8; gt = 0.5
phir = 0.5; thetar = -67; kr = 2; taur0 = 7.1; taur1 = 17.5; thr = -68; sigmar = 2.2; alpha = 5; beta = 1; ab = -30; gsyn = 0.9; vsyn = -100
rth = 0.25; rsig = -0.07; rho1 = 0.5; a1 = 0.9; hets = 0; inp = 25; alphai = 1; betai = 0.05; gnag = 120; gkg = 30; gahpg = 30; gtg = 0.5
gcag = 0.1; glg = 0.1; vnag = 55; vkg = -80; vcag = 120; vlg = -55; thetasg = -57; ksg = 2; thetas1g = -35; ks1g = 2; thetarg = -70; krg = -2
taurg = 30; thetamg = -37; sigmamg = 10; thetang = -50; sigmang = 14; taun0g = 0.05; taun1g = 0.27; thng = -40; sng = -12; thetahg = -58; sigmahg = -12; tauh0g = 0.05
tauh1g = 0.27; thhg = -40; shg = -12; k1g = 30; kcag = 15; epsg = 0.0001; phig = 1; deltang = 0.1; deltahg = 0.05; iapp = 2; gsyngg = 0.3; vsyngg = -80
gsyng = 0.3; vsyng = 0; alphag = 2; betag = 0.04; abg = -20; iappi = 5; igl = 1; thresg = 0; hetg = 0; betagi = 0.08; kcagi = 15; gsyngi = 0.3
gsynggi = 1.5; alphaggi = 1; betaggi = 0.1; vsyntc = -85; gsyntc = 0.08; asg = 200; bsg = 0.4; itc = 6; shi = -80; shi2 = -90; dur = 5; dur2 = 10
period = 25; gnabar = 3; gkbar = 5; glbar = 0.05; ena = 50; ek = -90; eleak = -70; gtbar = 5; qht = 2.5; tadj = 1; apr = 4; apt = 1
V1 = -78; V2 = -55; V3 = -78; V4 = -52; V5 = -78; V6 = -78; H1 = 0.2; H2 = 0.08; H3 = 0.2; H4 = 0.08; H5 = 0.2; H6 = 0.2
N1 = 0.08; N2 = 0.4; N3 = 0.08; N4 = 0.43; N5 = 0.08; N6 = 0.08; R1 = 0.67; R2 = 0.38; R3 = 0.67; R4 = 0.38; R5 = 0.67; R6 = 0.67
CA1 = 0.44; CA2 = 0.47; CA3 = 0.4; CA4 = 0.4; CA5 = 0.44; CA6 = 0.44; S1 = 0.001; S2 = 0.3; S3 = 0.001; S4 = 0.35; S5 = 0.001; S6 = 0.31
VG1 = -16; VG2 = -69; VG3 = -6.8; VG4 = -69; VG5 = -8; VG6 = -69; NG1 = 0.84; NG2 = 0.2; NG3 = 0.8; NG4 = 0.2; NG5 = 0.83; NG6 = 0.2
HG1 = 0.1; HG2 = 0.7; HG3 = 0.14; HG4 = 0.7; HG5 = 0.15; HG6 = 0.7; RG1 = 0.6; RG2 = 0.47; RG3 = 0.66; RG4 = 0.47; RG5 = 0.66; RG6 = 0.47
CAG1 = 0.068; CAG2 = 0.06; CAG3 = 0.067; CAG4 = 0.05; CAG5 = 0.067; CAG6 = 0.05; SG1 = 0.025; SG2 = 0.025; SG3 = 0.06; SG4 = 0.025; SG5 = 0.025; SG6 = 0.025
V10 = -78; V9 = -512; V11 = -78; V13 = -129; V12 = -78; V15 = -78; H10 = 0.9; H9 = 0.08; H11 = 0.9; H13 = 0.08; H12 = 0.9; H15 = 0.9
N10 = 0.08; N9 = 0.13; N11 = 0.08; N13 = 0.1311; N12 = 0.08; N15 = 0.08; R10 = 0.157; R9 = 0.118; R11 = 0.157; R13 = 0.118; R12 = 0.157; R15 = 0.157
CA10 = 0.1313; CA9 = 0.137; CA11 = 0.13; CA13 = 0.13; CA12 = 0.1313; CA15 = 0.1313; S10 = 0.001; S9 = 0.11; S11 = 0.001; S13 = 0.1112; S12 = 0.001; S15 = 0.111
VG10 = -1015; VG9 = -159; VG11 = -15.8; VG13 = -159; VG12 = -8; VG15 = -159; NG10 = 0.813; NG9 = 0.9; NG11 = 0.8; NG13 = 0.9; NG12 = 0.811; NG15 = 0.9
HG10 = 0.1; HG9 = 0.7; HG11 = 0.1013; HG13 = 0.7; HG12 = 0.1012; HG15 = 0.7; RG10 = 0.15; RG9 = 0.137; RG11 = 0.1515; RG13 = 0.137; RG12 = 0.1515; RG15 = 0.137
CAG10 = 0.0158; CAG9 = 0.015; CAG11 = 0.0157; CAG13 = 0.012; CAG12 = 0.0157; CAG15 = 0.012; SG10 = 0.0912; SG9 = 0.0912; SG11 = 0.015; SG13 = 0.0912; SG12 = 0.0912; SG15 = 0.0912
vt1 = -65.7; ht1 = 0.008577; thr0 = 20; z1 = 50; z2 = 50; good1 = 0; good2 = 0; htt1; vt2; htt2; ht2; coun1
coun2; pdbs; ddbs; i1